Compound: Sphondin
KEGG compound C18081

Properties
  Formula: C12H8O4
  Exact mass: 216.0423
  Mol weight: 216.19

Cross-references
  CAS: 483-66-9
  PubChem: 96024298
  NIKKAJI: J274.742A
